MNXR206714: reaction in the MetaNetX namespace

Reaction: acetyl-CoA (MNXM1104266) + 3(S),10(R)-OH-octadeca-6-trans-4,12-cis-trienoyl-CoA (MNXM1560425) = 3-oxo-5(S),12(R)-dihydroxy-eicosa-8-trans-6,14-cis-trienoyl-CoA (MNXM1560424) + CoA (MNXM727276)
Mass and charge balanced.
Compounds:
- acetyl-CoA (MNXM1104266; chebi:57288), C23H34N7O17P3S, charge -4, SMILES CC(=O)SCCNC(=O)CCNC(=O)[C@H](O)C(C)(C)COP(=O)([O-])OP(=O)([O-])OC[C@H]1O[C@@H](N2C=NC3=C2N=CN=C3N)[C@H](O)[C@@H]1OP(=O)([O-])[O-]
- 3(S),10(R)-OH-octadeca-6-trans-4,12-cis-trienoyl-CoA (MNXM1560425; vmhM:CE5967), C39H60N7O19P3S, charge -4, SMILES CCCCC/C=C/C[C@@H](O)CC/C=C/C=C/[C@@H](O)CC(=O)SCCN=C([O-])CCN=C([O-])[C@@H](O)C(C)(C)COP(=O)(O)OP(=O)(O)OC[C@@H]1O[C@H](N2C=NC3=C(N)N=CN=C32)[C@@H](O)[C@H]1OP(=O)([O-])[O-]
- 3-oxo-5(S),12(R)-dihydroxy-eicosa-8-trans-6,14-cis-trienoyl-CoA (MNXM1560424; vmhM:CE5966), C41H62N7O20P3S, charge -4, SMILES CCCCC/C=C/C[C@@H](O)CC/C=C/C=C/[C@H](O)CC(=O)CC(=O)SCCN=C([O-])CCN=C([O-])[C@@H](O)C(C)(C)COP(=O)(O)OP(=O)(O)OC[C@@H]1O[C@H](N2C=NC3=C(N)N=CN=C32)[C@@H](O)[C@H]1OP(=O)([O-])[O-]
- CoA (MNXM727276; chebi:57287), C21H32N7O16P3S, charge -4, SMILES CC(C)(COP(=O)([O-])OP(=O)([O-])OC[C@H]1O[C@@H](N2C=NC3=C2N=CN=C3N)[C@H](O)[C@@H]1OP(=O)([O-])[O-])[C@@H](O)C(=O)NCCC(=O)NCCS

The same reaction in each source database:
- VMH RE3443M: Coenzyme A + 3-oxo-5(S),12(R)-dihydroxy-eicosa-8-trans-6,14-cis-trienoyl-CoA => Acetyl-CoA + 3(S),10(R)-OH-octadeca-6-trans-4,12-cis-trienoyl-CoA
- VMH RE3443X: Coenzyme A + 3-oxo-5(S),12(R)-dihydroxy-eicosa-8-trans-6,14-cis-trienoyl-CoA => Acetyl-CoA + 3(S),10(R)-OH-octadeca-6-trans-4,12-cis-trienoyl-CoA
